L-fucono-1,5-lactonase
Rhea reaction RHEA:23108

Enzyme classification: EC 3.1.1.120, L-fucono-1,5-lactonase; EC 3.1.1.30, D-arabinonolactonase
Equation: D-arabinono-1,4-lactone + H2O = D-arabinonate + H(+)
Participants:
- D-arabinono-1,4-lactone: CHEBI:16292; formula C5H8O5, charge 0; SMILES O=C1O[C@H](CO)[C@@H](O)[C@@H]1O
- H2O [water]: CHEBI:15377; formula H2O, charge 0; SMILES O
- D-arabinonate: CHEBI:16157; formula C5H9O6, charge -1; SMILES O=C([O-])[C@@H](O)[C@H](O)[C@H](O)CO
- H(+) [hydron]: CHEBI:15378; formula H, charge 1; SMILES [H+]
Reaction SMILES (left to right): O=C1O[C@H](CO)[C@@H](O)[C@@H]1O.[H]O[H]>>O=C([O-])[C@@H](O)[C@H](O)[C@H](O)CO.[H+]
Status: approved, chemically balanced.
Gene Ontology function: GO:0047815 D-arabinonolactonase activity
Cross-references: MetaCyc D-ARABINONOLACTONASE-RXN; KEGG R02714

Enzymes curated in Swiss-Prot (3 proteins, 3 organisms):
- Burkholderia ambifaria (strain ATCC BAA-244 / DSM 16087 / CCUG 44356 / LMG 19182 / AMMD) (Burkholderia cepacia (strain AMMD)): Bamb_1224, L-fucono-1,5-lactonase (Q0BGE1; experimental; PMID:23214453)
- Burkholderia multivorans (strain ATCC 17616 / 249): BMULJ_04915, L-fucono-1,5-lactonase (A0A0H3KNC4; experimental; PMID:23214453)
- Pseudoalteromonas atlantica (strain T6c / ATCC BAA-1087): Patl_0798, L-fucono-1,5-lactonase (P0DX22; experimental; PMID:23214453)

Literature: PMID:13475218
